# Long-chain-fatty-acid--CoA ligase 3 (gene ACSL3, UniProt O95573, HMDBP00647, locus 2q34-q35); also called LACS 3, Long-chain acyl-CoA synthetase 3

Organism: Homo sapiens
EC: 6.2.1.15, 6.2.1.3, 6.2.1.2
Location: Endoplasmic reticulum membrane; Microsome membrane; Mitochondrion outer membrane; Single-pass type III membrane protein; Single-pass type III membrane protein; Single-pass type III membrane protein; Single-pass type III membrane protein; Peroxisome membrane
General function: Involved in catalytic activity
Specific function: Acyl-CoA synthetases (ACSL) activates long-chain fatty acids for both synthesis of cellular lipids, and degradation via beta-oxidation. ACSL3 mediates hepatic lipogenesis (By similarity). Preferentially uses myristate, laurate, arachidonate and eicosapentaenoate as substrates (By similarity). Has mainly an anabolic role in energy metabolism. Required for the incorporation of fatty acids into phosphatidylcholine, the major phospholipid located on the surface of VLDL (very low density lipoproteins).
Domains: AMP-binding (PF00501)

## Reactions
reaction R01280 (experimental data)

## Associated metabolites
Magnesium; Adenosine monophosphate; Palmitic acid; Pyrophosphate; Adenosine triphosphate; Palmityl-CoA; Coenzyme A; Phosphate; Heptadecanoyl CoA; Stearoyl-CoA; Eicosanoyl-CoA; Acetyl-CoA; Propionyl-CoA; Butyryl-CoA; Pentanoyl-CoA; Heptanoyl-CoA; Octanoyl-CoA; Nonanoyl-CoA; Decanoyl-CoA (n-C10:0CoA); Undecanoyl-CoA; Lauroyl-CoA; Tetracosanoyl-CoA; Crotonoyl-CoA; Glutaconyl-CoA; trans-2-Hexenoyl-CoA; (2E)-Octenoyl-CoA; (2E)-Decenoyl-CoA; (2E)-Tetradecenoyl-CoA; 3Z-dodecenoyl-CoA; (2E)-Dodecenoyl-CoA; Isobutyryl-CoA; 2-Methylhexanoyl-CoA; Isovaleryl-CoA; Pristanoyl-CoA; 2-Methylbutyryl-CoA; Acrylyl-CoA; (2E)-Hexadecenoyl-CoA; trans-Octadec-2-enoyl-CoA; Hexanoyl-CoA; Eicosapentaenoic acid (PMID 17139284, 17016423)

## Pathways
Adipocytokine signaling pathway (map04920); fatty acid metabolism; Peroxisome (map04146); PPAR signaling pathway (map03320)

## Gene Ontology
Biological process: response to nutrient; fatty acid biosynthetic process; long-chain fatty-acyl-CoA biosynthetic process; response to organic cyclic compound; triglyceride biosynthetic process; long-chain fatty acid import; brain development; positive regulation of Golgi to plasma membrane protein transport; positive regulation of phosphatidylcholine biosynthetic process; positive regulation of secretion; very-low-density lipoprotein particle assembly
Cellular component: integral to membrane; endoplasmic reticulum membrane; lipid particle; Golgi apparatus; perinuclear region of cytoplasm; peroxisomal membrane; mitochondrial outer membrane
Function: catalytic activity
Molecular function: ATP binding; long-chain fatty acid-CoA ligase activity
Process: metabolic process

## References
PMID 15489334, PMID 18691976, PMID 15302935, PMID 9177793, PMID 11707336, PMID 18003621